# proline 3-hydroxylase
KEGG ortholog K20149
Symbol: P3H
EC: 1.14.11.28

## Functional classification
  KEGG Orthology (KO) > Not Included in Pathway or Brite > Unclassified: metabolism > Enzymes with EC numbers
  Enzymes > 1. Oxidoreductases > 1.14  Acting on paired donors, with incorporation or reduction of molecular oxygen > 1.14.11  With 2-oxoglutarate as one donor, and incorporation of one atom of oxygen into each donor > 1.14.11.28  proline 3-hydroxylase

## Cross-references
  GO: 0033763

## References
  Mori H et al. Purification and cloning of a proline 3-hydroxylase, a novel enzyme which hydroxylates free L-proline to cis-3-hydroxy-L-proline. J Bacteriol 179:5677-83 (1997) PMID:9294421
